Organism: Homo sapiens

Regulation collected from pathway and interaction resources:
SRC (Proto-oncogene tyrosine-protein kinase Src) inhibits [this gene product] [BEL-Large-Corpus, HPRD, HPRD-phos, PhosphoPoint, PhosphoSite, RLIMS-P, SIGNOR, Sparser, dbPTM, iPTMnet, phosphoELM; PMID 12808100, 18829466, 24413564, 26908447, 20211239, 22872811, 28264499, 31781563, 31903880, 32502898, 33132941]
AKT1 (RAC-alpha serine/threonine-protein kinase) activates [this gene product] [BioGRID, Cui2007, HINT, HPRD, HPRD-phos, InnateDB, NCI-PID, NetPath, NetworKIN, PhosphoPoint, PhosphoSite, SIGNOR, SPIKE, Wang, iPTMnet, phosphoELM; PMID 18775701, 10224060, 15843522, 17570479, 22366458, 22902867, 25999477]
DKC1 (H/ACA ribonucleoprotein complex subunit DKC1) activates [this gene product] [HINT, SIGNOR, Wang; PMID 18358808, 19179534, 23474713, 33883742, 18680434]
ACD (Adrenocortical dysplasia protein homolog) activates [this gene product] [HINT, SIGNOR; PMID 23103865, 35201900, 35418675, 17237768]
ABL1 (Tyrosine-protein kinase ABL1) inhibits [this gene product] [HPRD, InnateDB, PhosphoPoint, SIGNOR, SPIKE; PMID 10837221, 20841568]
DYRK2 (Dual specificity tyrosine-phosphorylation-regulated kinase 2) inhibits [this gene product] [REACH, SIGNOR; PMID 24028781, 23362280]
POT1 (Protection of telomeres protein 1) activates [this gene product] [HINT, SIGNOR; PMID 35201900, 17237768]
PTPN11 (Tyrosine-protein phosphatase non-receptor type 11) activates [this gene product] [REACH, SPIKE; PMID 21799948, 19737086]
SMARCA4 (SWI/SNF-related matrix-associated actin-dependent regulator of chromatin subfamily A member 4) activates [this gene product] [DIP, HINT, IntAct, SIGNOR; PMID 19571879, 24550003]
ARNT+EPAS1 complex acts on [this gene product] [SPIKE; PMID 17699105]
ARNT+HIF1A complex acts on [this gene product] [SPIKE; PMID 15199161]
CDK1 (Cyclin-dependent kinase 1) activates [this gene product] [PhosphoSite, SIGNOR, Sparser; PMID 32214089]
E2F1 (Transcription factor E2F1) activates (majority of sources) or inhibits [this gene product] [ACSN, Wang; PMID 12368233]
GAR1 (H/ACA ribonucleoprotein complex subunit 1) activates [this gene product] [SIGNOR; PMID 18680434]
MEN1 (Menin) inhibits [this gene product] [SPIKE; PMID 12837246]
MKRN1 (E3 ubiquitin-protein ligase makorin-1) inhibits [this gene product] [BioGRID, SIGNOR; PMID 15805468]
MTOR (Serine/threonine-protein kinase mTOR) acts on [this gene product] [HPRD, InnateDB, NetPath, PhosphoPoint, Wang; PMID 15843522]
MYC (Myc proto-oncogene protein) activates (majority of sources) or inhibits [this gene product] [SPIKE, Wang; PMID 9988278]
NHP2 (H/ACA ribonucleoprotein complex subunit 2) activates [this gene product] [SIGNOR, Wang; PMID 18680434]
NOP10 (H/ACA ribonucleoprotein complex subunit 3) activates [this gene product] [SIGNOR; PMID 18680434]
PAX8 (Paired box protein Pax-8) acts on [this gene product] [SPIKE; PMID 18632625]
PRKCA (Protein kinase C alpha type) activates [this gene product] [HPRD, PhosphoPoint, Wang; PMID 9837921]
RPS6KB1 (Ribosomal protein S6 kinase beta-1) acts on [this gene product] [HPRD, InnateDB, NetPath, PhosphoPoint, Wang; PMID 15843522]
RUVBL1 (RuvB-like 1) activates [this gene product] [HPRD, IntAct, SPIKE, Wang; PMID 18358808]
RUVBL2 (RuvB-like 2) activates [this gene product] [HPRD, SPIKE, Wang; PMID 18358808]
Signalling regulators without a cited paper, each inhibits [this gene product]: AR, CDKN1B, FOS, HDAC1, HDAC2, IFNAR2, IFNG, IRF1, JUN, MAP3K7, MAX, MXD1, MZF1, NR2F2, PIF1, RBBP4, RBBP7, SAP18, SAP30, SIN3A, SIN3B, SMAD3, SP1, SP3, TAL1, TGFB1, TP53, WT1, ZNFX1 [Wang]
Signalling regulators without a cited paper, each activates [this gene product]: ARNT, BCL2, CASP3, CREBBP, EGF, EGFR, EP300, EPO, ESR1, HIF1A, IL2, KAT2A, KRAS, MAPK1, MAPK3, PPP2R5D, SUPT3H, SUPT7L, TAF10, TAF12, TAF9, TNKS, TRRAP, UBE3A, USF1, WRAP53 [Wang]
Signalling regulators without a cited paper, each acts on [this gene product]: PDK1 [HPRD, PhosphoSite, phosphoELM]; SSB [SPIKE]
MYC (Myc proto-oncogene protein) induces transcription of [this gene product] [DoRothEA-A, ExTRI, HTRI, HTRIdb, KEGG, KEGG-MEDICUS, NTNU.Curated, Pavlidis2021, RegNetwork, TFactS, TRED, TRRUST, DoRothEA confidence A; PMID 10022128, 10491298, 10606235, 10637317, 10723141, 10786671, 10914736, 11274400, 11279234, 11287602, 11435602, 11606399, 11916966, 12044867, 12646176, 12695333, 12802280, 12807729, 12821782, 12941894, 12970752, 14519204, 14563552, 14611815, 14612409, 14744757, 15226182, 15371341, 15595642, 15655249, 15665468, 15958520, 16205635, 16287840, 16402390, 16489011, 16785237, 16880523, 17070091, 17141225, 17706770, 17934056, 17942561, 17967894, 18093727, 18158869, 18226852, 18365874, 18367227, 18586674, 18754863, 18818322, 19003324, 19047367, 19148473, 19360348, 19649288, 19762557, 19787269, 19806010, 19912441, 20454512, 20723213, 21132266, 21553143, 21627565, 21807113, 21855630, 21995449, 22207128, 23759068, 23860446, 24705139, 9988278]
SP1 (Transcription factor Sp1) induces transcription of [this gene product] [DoRothEA-A, ExTRI, HTRI, HTRIdb, NTNU.Curated, RegNetwork, TFactS, TRED, TRRUST, DoRothEA confidence A; PMID 10637317, 10778946, 11279234, 11342218, 11452025, 12019268, 12151407, 1236823, 12368233, 14577922, 14611815, 15067344, 15226182, 15656906, 15951564, 16234237, 16452190, 17141225, 17325661, 18093727, 18365874, 18754863, 19047367, 19106100, 19287963, 19318640, 19360348, 19649288, 19843528, 19912441, 21132266, 21536653, 21553143, 21590772, 21693539, 22554713, 24074563]
TP53 (Cellular tumor antigen p53) represses transcription of [this gene product] [ExTRI, RegNetwork, TFactS, TRED, TRRUST, DoRothEA confidence A; PMID 10778946, 11064449, 12807729, 15067344, 15262117, 15371422, 15656906, 15734740, 16234237, 18754863, 19649288, 19787269, 22496369]
MAX (Protein max) induces transcription of [this gene product] [ExTRI, NTNU.Curated, TRRUST, DoRothEA confidence D; PMID 10606235, 11274400, 12821782, 12941894, 12970752, 15665468, 19003324, 19787269, 20723213, 21807113, 21855630]
MXD1 (Max dimerization protein 1) inhibits (majority of sources) or activates [this gene product] [ExTRI, GEREDB, GOA, TRRUST, DoRothEA confidence D; PMID 10723141, 10786671, 10986277, 11287602, 12821782, 19787269, 19912441, 20723213, 21411498, 21855630]
ESR1 (Estrogen receptor) induces transcription of [this gene product] [DoRothEA-A, ExTRI, HTRI, HTRIdb, NTNU.Curated, PAZAR, RegNetwork, TRED, TRRUST, DoRothEA confidence A; PMID 10805720, 12122114, 16690106, 18519947, 18754863, 19360348, 21411498, 21693539, 23409030]
NFKB1 complex induces transcription of [this gene product] [ExTRI, TRRUST; PMID 10970902, 12917431, 16460686, 17141225, 18541630, 19649288, 21106948, 21236599, 23379415]
NFKB1+NFKB2 complex induces transcription of [this gene product] [ExTRI, TRRUST; PMID 10970902, 12917431, 16460686, 17141225, 18541630, 19649288, 21106948, 21236599, 23379415]
NFKB1+REL complex induces transcription of [this gene product] [ExTRI, TRRUST; PMID 10970902, 12917431, 16460686, 17141225, 18541630, 19649288, 21106948, 21236599, 23379415]
NFKB1+RELA complex induces transcription of [this gene product] [ExTRI, TRRUST; PMID 10970902, 12917431, 16460686, 17141225, 18541630, 19649288, 21106948, 21236599, 23379415]
NFKB1+RELB complex induces transcription of [this gene product] [ExTRI, TRRUST; PMID 10970902, 12917431, 16460686, 17141225, 18541630, 19649288, 21106948, 21236599, 23379415]
NFKB2 complex induces transcription of [this gene product] [ExTRI, TRRUST; PMID 10970902, 12917431, 16460686, 17141225, 18541630, 19649288, 21106948, 21236599, 23379415]
NFKB2+REL complex induces transcription of [this gene product] [ExTRI, TRRUST; PMID 10970902, 12917431, 16460686, 17141225, 18541630, 19649288, 21106948, 21236599, 23379415]
NFKB2+RELA complex induces transcription of [this gene product] [ExTRI, TRRUST; PMID 10970902, 12917431, 16460686, 17141225, 18541630, 19649288, 21106948, 21236599, 23379415]
NFKB2+RELB complex induces transcription of [this gene product] [ExTRI, TRRUST; PMID 10970902, 12917431, 16460686, 17141225, 18541630, 19649288, 21106948, 21236599, 23379415]
REL complex induces transcription of [this gene product] [ExTRI, TRRUST; PMID 10970902, 12917431, 16460686, 17141225, 18541630, 19649288, 21106948, 21236599, 23379415]
RELA complex induces transcription of [this gene product] [ExTRI, TRRUST; PMID 10970902, 12917431, 16460686, 17141225, 18541630, 19649288, 21106948, 21236599, 23379415]
RELA+RELB complex induces transcription of [this gene product] [ExTRI, TRRUST; PMID 10970902, 12917431, 16460686, 17141225, 18541630, 19649288, 21106948, 21236599, 23379415]
RELB complex induces transcription of [this gene product] [ExTRI, TRRUST; PMID 10970902, 12917431, 16460686, 17141225, 18541630, 19649288, 21106948, 21236599, 23379415]
REL+RELA complex induces transcription of [this gene product] [ExTRI, TRRUST; PMID 10970902, 12917431, 16460686, 17141225, 18541630, 19649288, 21106948, 21236599, 23379415]
REL+RELB complex induces transcription of [this gene product] [ExTRI, TRRUST; PMID 10970902, 12917431, 16460686, 17141225, 18541630, 19649288, 21106948, 21236599, 23379415]
STAT3 (Signal transducer and activator of transcription 3) induces transcription of [this gene product] [ExTRI, NTNU.Curated, TRRUST, DoRothEA confidence D; PMID 16061629, 17525530, 17615260, 18594176, 19649288, 20171193, 20723213, 22709411, 23158658]
E2F1 (Transcription factor E2F1) activates (majority of sources) or inhibits [this gene product] [ExTRI, GEREDB, NTNU.Curated, PAZAR, TFactS, TRRUST, DoRothEA confidence A; PMID 11433024, 12368233, 16264179, 18818403, 19358274, 21411498, 22207128, 22654424]
SMAD3 (SMAD family member 3) represses transcription of [this gene product] [ExTRI, GEREDB, NTNU.Curated, TFactS, TRRUST, DoRothEA confidence A; PMID 16205635, 16474430, 16785237, 17881189, 17934056, 19193721, 20842112]
SP3 (Transcription factor Sp3) induces transcription of [this gene product] [ExTRI, HTRI, HTRIdb, DoRothEA confidence D; PMID 11279234, 11342218, 12151407, 15951564, 16452190, 17548428, 19047367]
CTCF (Transcriptional repressor CTCF) represses transcription of [this gene product] [DoRothEA-A, ExTRI, HTRI, HTRIdb, NTNU.Curated, SIGNOR, TRRUST, DoRothEA confidence A; PMID 1632686, 16326864, 17267411, 19806612, 19914212, 24174344]
FOSB+JUN complex represses transcription of [this gene product] [ExTRI, GEREDB, NTNU.Curated, TRRUST; PMID 16135795, 18078517, 18369823, 20842112, 24872589]
FOSB+JUNB complex represses transcription of [this gene product] [ExTRI, GEREDB, NTNU.Curated, TRRUST; PMID 16135795, 18078517, 18369823, 20842112, 24872589]
FOSB+JUND complex represses transcription of [this gene product] [ExTRI, GEREDB, NTNU.Curated, TRRUST; PMID 16135795, 18078517, 18369823, 20842112, 24872589]
FOSL1+JUN complex represses transcription of [this gene product] [ExTRI, GEREDB, NTNU.Curated, TRRUST; PMID 16135795, 18078517, 18369823, 20842112, 24872589]
FOSL1+JUNB complex represses transcription of [this gene product] [ExTRI, GEREDB, NTNU.Curated, TRRUST; PMID 16135795, 18078517, 18369823, 20842112, 24872589]
FOSL1+JUND complex represses transcription of [this gene product] [ExTRI, GEREDB, NTNU.Curated, TRRUST; PMID 16135795, 18078517, 18369823, 20842112, 24872589]
FOSL2+JUN complex represses transcription of [this gene product] [ExTRI, GEREDB, NTNU.Curated, TRRUST; PMID 16135795, 18078517, 18369823, 20842112, 24872589]
FOSL2+JUNB complex represses transcription of [this gene product] [ExTRI, GEREDB, NTNU.Curated, TRRUST; PMID 16135795, 18078517, 18369823, 20842112, 24872589]
FOSL2+JUND complex represses transcription of [this gene product] [ExTRI, GEREDB, NTNU.Curated, TRRUST; PMID 16135795, 18078517, 18369823, 20842112, 24872589]
FOS+JUN complex represses transcription of [this gene product] [ExTRI, GEREDB, NTNU.Curated, TRRUST; PMID 16135795, 18078517, 18369823, 20842112, 24872589]
FOS+JUNB complex represses transcription of [this gene product] [ExTRI, GEREDB, NTNU.Curated, TRRUST; PMID 16135795, 18078517, 18369823, 20842112, 24872589]
FOS+JUND complex represses transcription of [this gene product] [ExTRI, GEREDB, NTNU.Curated, TRRUST; PMID 16135795, 18078517, 18369823, 20842112, 24872589]
JUN complex represses transcription of [this gene product] [ExTRI, GEREDB, NTNU.Curated, TRRUST; PMID 16135795, 18078517, 18369823, 20842112, 24872589]
JUNB complex represses transcription of [this gene product] [ExTRI, GEREDB, NTNU.Curated, TRRUST; PMID 16135795, 18078517, 18369823, 20842112, 24872589]
JUNB+JUND complex represses transcription of [this gene product] [ExTRI, GEREDB, NTNU.Curated, TRRUST; PMID 16135795, 18078517, 18369823, 20842112, 24872589]
JUND complex represses transcription of [this gene product] [ExTRI, GEREDB, NTNU.Curated, TRRUST; PMID 16135795, 18078517, 18369823, 20842112, 24872589]
JUN+JUNB complex represses transcription of [this gene product] [ExTRI, GEREDB, NTNU.Curated, TRRUST; PMID 16135795, 18078517, 18369823, 20842112, 24872589]
JUN+JUND complex represses transcription of [this gene product] [ExTRI, GEREDB, NTNU.Curated, TRRUST; PMID 16135795, 18078517, 18369823, 20842112, 24872589]
NFX1 (Transcriptional repressor NF-X1) activates (majority of sources) or inhibits [this gene product] [ExTRI, GEREDB, KEGG-MEDICUS, SIGNOR; PMID 15371341, 17267499, 18505829, 19369336, 20739528]
USF1 (Upstream stimulatory factor 1) activates (majority of sources) or inhibits [this gene product] [ExTRI, RegNetwork, TRED, TRRUST, DoRothEA confidence A; PMID 12044867, 12941894, 12970752, 16010690, 19047367]
WT1 (Wilms tumor protein) represses transcription of [this gene product] [ExTRI, NTNU.Curated, RegNetwork, TRED, TRRUST, DoRothEA confidence A; PMID 10601322, 12807729, 18754863, 20842112, 22654424]
ETS2 (Protein C-ets-2) induces transcription of [this gene product] [ExTRI, NTNU.Curated, RegNetwork, TRED, TRRUST, DoRothEA confidence A; PMID 14611815, 17986575, 18586674, 21763315]
HIF1A (Hypoxia-inducible factor 1-alpha) induces transcription of [this gene product] [ExTRI, PAZAR, RegNetwork, TFe, TRED, TRRUST, DoRothEA confidence A; PMID 15048086, 16961934, 17699105, 18754863]
TP73 (Tumor protein p73) represses transcription of [this gene product] [ExTRI, GEREDB, TFactS, TRRUST, DoRothEA confidence A; PMID 15734740, 16205639, 16234237, 22496369]
USF2 (Upstream stimulatory factor 2) activates (majority of sources) or inhibits [this gene product] [DoRothEA-A, ExTRI, HTRI, HTRIdb, RegNetwork, TRED, TRRUST, DoRothEA confidence A; PMID 12044867, 12941894, 12970752, 19047367]
DNMT1 (DNA (cytosine-5)-methyltransferase 1) induces transcription of [this gene product] [ExTRI, TRRUST, DoRothEA confidence D; PMID 11319624, 19914212, 20625516]
JUND (Transcription factor JunD) induces transcription of [this gene product] [ExTRI, GEREDB, NTNU.Curated; PMID 16135795, 18078517, 24872589]
ESR2 (Estrogen receptor beta) induces transcription of [this gene product] [DoRothEA-A, ExTRI, HTRI, HTRIdb, JASPAR, RegNetwork, TRED, TRRUST, DoRothEA confidence A; PMID 10805720, 12122114]
ETS1 (Protein C-ets-1) activates (majority of sources) or inhibits [this gene product] [ExTRI, NTNU.Curated, PAZAR, TRRUST, DoRothEA confidence A; PMID 16556873, 20842112]
FLI1 (Friend leukemia integration 1 transcription factor) induces transcription of [this gene product] [ExTRI, NTNU.Curated, RegNetwork, TRED, TRRUST, DoRothEA confidence A; PMID 14611815, 14678994]
JUN (Transcription factor Jun) represses transcription of [this gene product] [ExTRI, TRRUST, DoRothEA confidence D; PMID 16452190, 20842112]
KLF4 (Krueppel-like factor 4) induces transcription of [this gene product] [GEREDB, GOA; PMID 20629177, 22723415]
MZF1 (Myeloid zinc finger 1) represses transcription of [this gene product] [DoRothEA-A, ExTRI, GEREDB, HTRI, HTRIdb, NTNU.Curated, TRRUST, DoRothEA confidence A; PMID 10871406, 20184882]
PPARG (Peroxisome proliferator-activated receptor gamma) represses transcription of [this gene product] [ExTRI, NTNU.Curated; PMID 16556873, 19912441]
SIRT1 (NAD-dependent protein deacetylase sirtuin-1) induces transcription of [this gene product] [GOA, TRRUST; PMID 12837246, 24416313]
ZEB2 (Zinc finger E-box-binding homeobox 2) represses transcription of [this gene product] [GOA, NTNU.Curated; PMID 12837246, 19424592]
ARNT (Aryl hydrocarbon receptor nuclear translocator) regulates transcription of [this gene product] [PAZAR; PMID 15199161]
BMI1 (Polycomb complex protein BMI-1) represses transcription of [this gene product] [TRRUST; PMID 19903340]
CEBPA (CCAAT/enhancer-binding protein alpha) represses transcription of [this gene product] [ExTRI, NTNU.Curated, PAZAR, DoRothEA confidence D; PMID 23023397]
E2F2 (Transcription factor E2F2) represses transcription of [this gene product] [ExTRI, GEREDB, NTNU.Curated, TFactS, DoRothEA confidence D; PMID 12368233]
E2F4 (Transcription factor E2F4) represses transcription of [this gene product] [ExTRI, NTNU.Curated, PAZAR, RegNetwork, TRED, DoRothEA confidence A; PMID 12368233]
E2F5 (Transcription factor E2F5) represses transcription of [this gene product] [ExTRI, NTNU.Curated; PMID 12368233]
EPAS1 (Endothelial PAS domain-containing protein 1) induces transcription of [this gene product] [DoRothEA-A, ExTRI, PAZAR, TFe, DoRothEA confidence A; PMID 17699105]
ETV1 (ETS translocation variant 1) induces transcription of [this gene product] [ExTRI, NTNU.Curated; PMID 14673140]
ETV4 (ETS translocation variant 4) induces transcription of [this gene product] [ExTRI, NTNU.Curated, TRRUST, DoRothEA confidence D; PMID 14678994]
EWSR1 (RNA-binding protein EWS) induces transcription of [this gene product] [ExTRI, TRRUST; PMID 14678994]
GLI1 (Transcription activator GLI1) induces transcription of [this gene product] [Pavlidis2021; PMID 24086482]
GLI2 (Transcription activator GLI2) induces transcription of [this gene product] [ExTRI, NTNU.Curated, Pavlidis2021; PMID 24086482]
GRHL2 (Grainyhead-like protein 2 homolog) induces transcription of [this gene product] [ExTRI, NTNU.Curated; PMID 20938050]
HDAC1 (Histone deacetylase 1) represses transcription of [this gene product] [TRRUST; PMID 19587703]
HOXA7 (Homeobox protein Hox-A7) induces transcription of [this gene product] [TRRUST, DoRothEA confidence D; PMID 20686504]
ID2 (DNA-binding protein inhibitor ID-2) induces transcription of [this gene product] [ExTRI, TRRUST; PMID 14611815]
MEN1 (Menin) represses transcription of [this gene product] [TRRUST; PMID 18754863]
NFATC2 (Nuclear factor of activated T-cells, cytoplasmic 2) induces transcription of [this gene product] [DoRothEA-A, ExTRI, HTRI, HTRIdb, TRRUST, DoRothEA confidence A; PMID 19843528]
NFKB1 (Nuclear factor NF-kappa-B p105 subunit) induces transcription of [this gene product] [TRRUST, DoRothEA confidence D; PMID 18541630]
PAX5 (Paired box protein Pax-5) induces transcription of [this gene product] [ExTRI, TRRUST, DoRothEA confidence D; PMID 19806612]
PAX8 (Paired box protein Pax-8) induces transcription of [this gene product] [DoRothEA-A, ExTRI, HTRI, HTRIdb, TFe, DoRothEA confidence A; PMID 18632625]
PITX1 (Pituitary homeobox 1) represses transcription of [this gene product] [ExTRI, TRRUST, DoRothEA confidence D; PMID 21300782]
PPARA (Peroxisome proliferator-activated receptor alpha) represses transcription of [this gene product] [ExTRI, GEREDB, NTNU.Curated; PMID 18818403]
RELA (Transcription factor p65) induces transcription of [this gene product] [TRRUST, DoRothEA confidence D; PMID 18541630]
RUNX2 (Runt-related transcription factor 2) represses transcription of [this gene product] [ExTRI, NTNU.Curated; PMID 17352650]
SIN3A (Paired amphipathic helix protein Sin3a) represses transcription of [this gene product] [SIGNOR; PMID 18505829]
SMAD7 (SMAD family member 7) induces transcription of [this gene product] [ExTRI, NTNU.Curated; PMID 16785237]
TAL1 (T-cell acute lymphocytic leukemia protein 1) induces transcription of [this gene product] [ExTRI, TRRUST, DoRothEA confidence D; PMID 19587703]
TCF7L2 (Transcription factor 7-like 2) induces transcription of [this gene product] [NTNU.Curated; PMID 22854964]
WNT3A (Protein Wnt-3a) induces transcription of [this gene product] [GOA; PMID 22723415]
hsa-miR-138-5p targets the mRNA of [this gene product] [miRTarBase; PMID 18201269, 33737539, 34946880]
hsa-miR-1182 targets the mRNA of [this gene product] [miRTarBase; PMID 25662441]
hsa-miR-1207-5p targets the mRNA of [this gene product] [miRTarBase; PMID 24481448]
hsa-miR-1266-5p targets the mRNA of [this gene product] [miRTarBase; PMID 24481448]
hsa-miR-181a-5p targets the mRNA of [this gene product] [miRTarBase; PMID 25444904]
hsa-miR-3064-5p targets the mRNA of [this gene product] [miRTarBase; PMID 28291810]
hsa-miR-512-5p targets the mRNA of [this gene product] [miRTarBase; PMID 26258591]
hsa-miR-532-5p targets the mRNA of [this gene product] [miRTarBase; PMID 28291810]
Small molecules without a cited paper, each acts on [this gene product]: 11354606, 285033 [CancerDrugsDB]
Phosphorylation at Ser227 by AKT1 [HPRD, KEA, PhosphoSite, SIGNOR, phosphoELM; PMID 10224060, 17570479]; PDK1 [HPRD, PhosphoSite, phosphoELM]
Phosphorylation at Thr249 by CDK1 [PhosphoSite, SIGNOR, Sparser; PMID 32214089]
Phosphorylation at Tyr707 by SRC [BEL-Large-Corpus, HPRD, KEA, PhosphoSite, RLIMS-P, SIGNOR, Sparser, dbPTM, phosphoELM; PMID 12808100, 20211239, 22872811, 28264499, 31781563, 31903880, 32502898, 33132941, 18829466]
Phosphorylation at Ser824 by AKT1 [HPRD, KEA, NCI-PID, PhosphoSite, SIGNOR, phosphoELM; PMID 17570479, 10224060]; PDK1 [HPRD, PhosphoSite, phosphoELM]
Binding partners, no direction known: CIB1 [HINT, HPRD, InnateDB, Lit-BM-17; PMID 15190070, 20959453]; HSP90AA1 [HINT, HPRD, InnateDB, NetPath, Wang; PMID 10197982, 11274138, 12586360, 15843522]; MCRS1 [HPRD, InnateDB; PMID 15044100]; PINX1 [HINT, InnateDB, IntAct; PMID 11701125, 15381700, 28255170]; PTGES3 [HINT, HPRD, Wang; PMID 10197982, 11274138]; SMG6 [BioGRID, HPRD; PMID 12699629, 22011238]; TEP1 [BioGRID, Cui2007, HPRD, InnateDB, SPIKE, Wang; PMID 11029039, 9389643, 9837921, 16713569]; [this gene product] [DIP, HPRD, NetPath; PMID 23474713, 11029039, 11751869, 15843522]; TPP1 [DIP, HINT, HPRD; PMID 17237767, 25172512]; XRCC5 [HPRD, Wang; PMID 12377759]; XRCC6 [HPRD, Wang; PMID 12377759]; YWHAQ [HPRD, Lit-BM-17, SPIKE; PMID 10835362, 16713569]

Intercellular roles and location: intracellular, transmembrane, transmembrane predicted
NetPath pathways: Interleukin-2 (IL-2)

Target: TERT
Identifier: O14746
Protein name: Telomerase reverse transcriptase